Pentose and glucuronate interconversions|methane metabolism|pentose and glucuronate interconversions in Clostridium acetobutylicum ATCC 824
Subsystem of OptFlux repository model iCAC490, a genome-scale metabolic model of Clostridium acetobutylicum ATCC 824. It holds 2 reactions and 2 genes.

reaction | equation | compartment | EC | gene rule | PMID
R05338: D-arabino-hex-3-ulose-6-phosphate formaldehyde-lyase | Formaldehyde + D-Ribulose 5-phosphate <-> D-arabino-Hex-3-ulose 6-phosphate | cytoplasm | 4.1.2.43 | CAC0396 | -
R05339: D-arabino-hex-3-ulose-6-phosphate isomerase | D-arabino-Hex-3-ulose 6-phosphate <-> 0.09 H+ + D-Fructose 6-phosphate | cytoplasm | 5.3.1.27 | CAC0397 | -

Genes: CAC0396, CAC0397